MNXR167493: reaction in the MetaNetX namespace

Reaction: octanoyl-CoA + 1',3'-bis-[1-acyl-sn-glycero-3-phospho]-glycerol = 1'-[1-acyl-2-octanoyl-sn-glycero-3-phospho],3'-[1-acyl,2-hydroxy-sn-glycero-3-phospho]-glycerol + CoA
Mass and charge balanced.
Compounds:
- octanoyl-CoA (MNXM1093479; chebi:57386), C29H46N7O17P3S, charge -4, SMILES CCCCCCCC(=O)SCCNC(=O)CCNC(=O)[C@H](O)C(C)(C)COP(=O)([O-])OP(=O)([O-])OC[C@H]1O[C@@H](N2C=NC3=C2N=CN=C3N)[C@H](O)[C@@H]1OP(=O)([O-])[O-]
- 1',3'-bis-[1-acyl-sn-glycero-3-phospho]-glycerol (MNXM1621; chebi:75137), C11H18O15P2*2, charge -2, SMILES [*]C(=O)OC[C@@H](O)COP(=O)([O-])OCC(O)COP(=O)([O-])OC[C@H](O)COC([*])=O
- 1'-[1-acyl-2-octanoyl-sn-glycero-3-phospho],3'-[1-acyl,2-hydroxy-sn-glycero-3-phospho]-glycerol (MNXM146737; chebi:75993), C19H32O16P2*2, charge -2, SMILES [*]C(=O)OC[C@@H](O)COP(=O)([O-])OCC(O)COP(=O)([O-])OC[C@@H](COC([*])=O)OC(=O)CCCCCCC
- CoA (MNXM727276; chebi:57287), C21H32N7O16P3S, charge -4, SMILES CC(C)(COP(=O)([O-])OP(=O)([O-])OC[C@H]1O[C@@H](N2C=NC3=C2N=CN=C3N)[C@H](O)[C@@H]1OP(=O)([O-])[O-])[C@@H](O)C(=O)NCCC(=O)NCCS

The same reaction in each source database:
- Rhea 38627: 1',3'-bis-[1-acyl-sn-glycero-3-phospho]-glycerol + octanoyl-CoA = 1'-[1-acyl-2-octanoyl-sn-glycero-3-phospho],3'-[1-acyl,2-hydroxy-sn-glycero-3-phospho]-glycerol + CoA
